A KEGG ortholog group

Name of this ortholog: Gordonia phage head maturation protease
KEGG ortholog K27829
